MNXR189416: reaction in the MetaNetX namespace

Reaction: AH2 (MNXM1105763) + orotate (MNXM235) = (S)-dihydroorotate (MNXM252) + A (MNXM35)
Not balanced or not checked.
Compounds:
- AH2 (MNXM1105763; chebi:17499), H4*, charge 0, SMILES [H][*]([H])([H])[H]
- orotate (MNXM235; chebi:30839), C5H3N2O4, charge -1, SMILES O=C1C=C(C(=O)[O-])NC(=O)N1
- (S)-dihydroorotate (MNXM252; chebi:30864), C5H5N2O4, charge -1, SMILES O=C1C[C@@H](C(=O)[O-])NC(=O)N1
- A (MNXM35; chebi:13193), H4*, charge 0, SMILES [H][*]([H])([H])[H]

The same reaction in each source database:
- Rhea 18073: (S)-dihydroorotate + A = orotate + AH2
